Dikicioglu2018 - Genome-scale metabolic model of Saccharomyces cerevisiae including comprehensive iron metabolism network (BioModels MODEL1709260000): Reactions with no subsystem (part 11 of 15)
Organism: Saccharomyces cerevisiae S288C
1799 reactions and 382 genes.

1138. PI 4,5-P2 phospholipase C (1-18:1, 2-16:1), nucleus (r_3093)
   1-phosphatidyl-1D-myo-inositol 4,5-bisphosphate (1-18:1, 2-16:1) + H2O -> diglyceride (1-18:1, 2-16:1) + 1D-myo-inositol 1,4,5-trisphosphate + H+  (nucleus)
   Genes: PLC1 [YPL268W]
   Evidence: PMID 17382260

1139. phosphatidylinositol 4-kinase (1-16:0, 2-18:1), nucleus (r_2848)
   1-phosphatidyl-1D-myo-inositol (1-16:0, 2-18:1) + ATP -> ADP + H+ + 1-phosphatidyl-1D-myo-inositol 4-phosphate (1-16:0, 2-18:1)  (nucleus)
   Genes: PIK1 [YNL267W]
   Evidence: PMID 22345606

1140. PI 4-P 5-kinase (1-16:0, 2-18:1), nucleus (r_2864)
   1-phosphatidyl-1D-myo-inositol 4-phosphate (1-16:0, 2-18:1) + ATP -> ADP + H+ + 1-phosphatidyl-1D-myo-inositol 4,5-bisphosphate (1-16:0, 2-18:1)  (nucleus)
   Genes: MSS4 [YDR208W]
   Evidence: PMID 22345606

1141. PI 4,5-P2 phospholipase C (1-16:0, 2-18:1), nucleus (r_3094)
   1-phosphatidyl-1D-myo-inositol 4,5-bisphosphate (1-16:0, 2-18:1) + H2O -> diglyceride (1-16:0, 2-18:1) + 1D-myo-inositol 1,4,5-trisphosphate + H+  (nucleus)
   Genes: PLC1 [YPL268W]
   Evidence: PMID 17382260

1142. phosphatidylinositol 4-kinase (1-16:1, 2-18:1), nucleus (r_2849)
   1-phosphatidyl-1D-myo-inositol (1-16:1, 2-18:1) + ATP -> ADP + H+ + 1-phosphatidyl-1D-myo-inositol 4-phosphate (1-16:1, 2-18:1)  (nucleus)
   Genes: PIK1 [YNL267W]
   Evidence: PMID 22345606

1143. PI 4-P 5-kinase (1-16:1, 2-18:1), nucleus (r_2865)
   1-phosphatidyl-1D-myo-inositol 4-phosphate (1-16:1, 2-18:1) + ATP -> ADP + H+ + 1-phosphatidyl-1D-myo-inositol 4,5-bisphosphate (1-16:1, 2-18:1)  (nucleus)
   Genes: MSS4 [YDR208W]
   Evidence: PMID 22345606

1144. PI 4,5-P2 phospholipase C (1-16:1, 2-18:1), nucleus (r_3095)
   1-phosphatidyl-1D-myo-inositol 4,5-bisphosphate (1-16:1, 2-18:1) + H2O -> diglyceride (1-16:1, 2-18:1) + 1D-myo-inositol 1,4,5-trisphosphate + H+  (nucleus)
   Genes: PLC1 [YPL268W]
   Evidence: PMID 17382260

1145. phosphatidylinositol 4-kinase (1-18:0, 2-18:1), nucleus (r_2850)
   1-phosphatidyl-1D-myo-inositol (1-18:0, 2-18:1) + ATP -> ADP + H+ + 1-phosphatidyl-1D-myo-inositol 4-phosphate (1-18:0, 2-18:1)  (nucleus)
   Genes: PIK1 [YNL267W]
   Evidence: PMID 22345606

1146. PI 4-P 5-kinase (1-18:0, 2-18:1), nucleus (r_2866)
   1-phosphatidyl-1D-myo-inositol 4-phosphate (1-18:0, 2-18:1) + ATP -> ADP + H+ + 1-phosphatidyl-1D-myo-inositol 4,5-bisphosphate (1-18:0, 2-18:1)  (nucleus)
   Genes: MSS4 [YDR208W]
   Evidence: PMID 22345606

1147. PI 4,5-P2 phospholipase C (1-18:0, 2-18:1), nucleus (r_3096)
   1-phosphatidyl-1D-myo-inositol 4,5-bisphosphate (1-18:0, 2-18:1) + H2O -> diglyceride (1-18:0, 2-18:1) + 1D-myo-inositol 1,4,5-trisphosphate + H+  (nucleus)
   Genes: PLC1 [YPL268W]
   Evidence: PMID 17382260

1148. phosphatidylinositol 4-kinase (1-18:1, 2-18:1), nucleus (r_2851)
   1-phosphatidyl-1D-myo-inositol (1-18:1, 2-18:1) + ATP -> ADP + H+ + 1-phosphatidyl-1D-myo-inositol 4-phosphate (1-18:1, 2-18:1)  (nucleus)
   Genes: PIK1 [YNL267W]
   Evidence: PMID 22345606

1149. PI 4-P 5-kinase (1-18:1, 2-18:1), nucleus (r_2867)
   1-phosphatidyl-1D-myo-inositol 4-phosphate (1-18:1, 2-18:1) + ATP -> ADP + H+ + 1-phosphatidyl-1D-myo-inositol 4,5-bisphosphate (1-18:1, 2-18:1)  (nucleus)
   Genes: MSS4 [YDR208W]
   Evidence: PMID 22345606

1150. PI 4,5-P2 phospholipase C (1-18:1, 2-18:1), nucleus (r_3097)
   1-phosphatidyl-1D-myo-inositol 4,5-bisphosphate (1-18:1, 2-18:1) + H2O -> diglyceride (1-18:1, 2-18:1) + 1D-myo-inositol 1,4,5-trisphosphate + H+  (nucleus)
   Genes: PLC1 [YPL268W]
   Evidence: PMID 17382260

1151. phosphatidylinositol 3-kinase (1-16:0, 2-16:1), vacuolar membrane (r_2852)
   1-phosphatidyl-1D-myo-inositol (1-16:0, 2-16:1) + ATP -> ADP + H+ + 1-phosphatidyl-1D-myo-inositol 3-phosphate (1-16:0, 2-16:1)  (vacuolar membrane)
   Genes: VPS15 [YBR097W] and VPS34 [YLR240W]
   Evidence: PMID 22345606

1152. PI 3-P 5-kinase (1-16:0, 2-16:1), vacuolar membrane (r_2876)
   1-phosphatidyl-1D-myo-inositol 3-phosphate (1-16:0, 2-16:1) + ATP -> ADP + H+ + 1-phosphatidyl-1D-myo-inositol 3,5-bisphosphate (1-16:0, 2-16:1)  (vacuolar membrane)
   Genes: FAB1 [YFR019W]
   Evidence: PMID 22345606

1153. PI 3,5-P2 phosphatase (1-16:0, 2-16:1), vacuolar membrane (r_3216)
   1-phosphatidyl-1D-myo-inositol 3,5-bisphosphate (1-16:0, 2-16:1) + H2O -> 1-phosphatidyl-1D-myo-inositol 3-phosphate (1-16:0, 2-16:1) + phosphate  (vacuolar membrane)
   Genes: VAC14 [YLR386W] and FIG4 [YNL325C]
   Evidence: PMID 22345606

1154. phosphatidylinositol 3-kinase (1-16:1, 2-16:1), vacuolar membrane (r_2853)
   1-phosphatidyl-1D-myo-inositol (1-16:1, 2-16:1) + ATP -> ADP + H+ + 1-phosphatidyl-1D-myo-inositol 3-phosphate (1-16:1, 2-16:1)  (vacuolar membrane)
   Genes: VPS15 [YBR097W] and VPS34 [YLR240W]
   Evidence: PMID 22345606

1155. PI 3-P 5-kinase (1-16:1, 2-16:1), vacuolar membrane (r_2877)
   1-phosphatidyl-1D-myo-inositol 3-phosphate (1-16:1, 2-16:1) + ATP -> ADP + H+ + 1-phosphatidyl-1D-myo-inositol 3,5-bisphosphate (1-16:1, 2-16:1)  (vacuolar membrane)
   Genes: FAB1 [YFR019W]
   Evidence: PMID 22345606

1156. PI 3,5-P2 phosphatase (1-16:1, 2-16:1), vacuolar membrane (r_3217)
   1-phosphatidyl-1D-myo-inositol 3,5-bisphosphate (1-16:1, 2-16:1) + H2O -> 1-phosphatidyl-1D-myo-inositol 3-phosphate (1-16:1, 2-16:1) + phosphate  (vacuolar membrane)
   Genes: VAC14 [YLR386W] and FIG4 [YNL325C]
   Evidence: PMID 22345606

1157. phosphatidylinositol 3-kinase (1-18:0, 2-16:1), vacuolar membrane (r_2854)
   1-phosphatidyl-1D-myo-inositol (1-18:0, 2-16:1) + ATP -> ADP + H+ + 1-phosphatidyl-1D-myo-inositol 3-phosphate (1-18:0, 2-16:1)  (vacuolar membrane)
   Genes: VPS15 [YBR097W] and VPS34 [YLR240W]
   Evidence: PMID 22345606

1158. PI 3-P 5-kinase (1-18:0, 2-16:1), vacuolar membrane (r_2878)
   1-phosphatidyl-1D-myo-inositol 3-phosphate (1-18:0, 2-16:1) + ATP -> ADP + H+ + 1-phosphatidyl-1D-myo-inositol 3,5-bisphosphate (1-18:0, 2-16:1)  (vacuolar membrane)
   Genes: FAB1 [YFR019W]
   Evidence: PMID 22345606

1159. PI 3,5-P2 phosphatase (1-18:0, 2-16:1), vacuolar membrane (r_3218)
   1-phosphatidyl-1D-myo-inositol 3,5-bisphosphate (1-18:0, 2-16:1) + H2O -> 1-phosphatidyl-1D-myo-inositol 3-phosphate (1-18:0, 2-16:1) + phosphate  (vacuolar membrane)
   Genes: VAC14 [YLR386W] and FIG4 [YNL325C]
   Evidence: PMID 22345606

1160. phosphatidylinositol 3-kinase (1-18:1, 2-16:1), vacuolar membrane (r_2855)
   1-phosphatidyl-1D-myo-inositol (1-18:1, 2-16:1) + ATP -> ADP + H+ + 1-phosphatidyl-1D-myo-inositol 3-phosphate (1-18:1, 2-16:1)  (vacuolar membrane)
   Genes: VPS15 [YBR097W] and VPS34 [YLR240W]
   Evidence: PMID 22345606

1161. PI 3-P 5-kinase (1-18:1, 2-16:1), vacuolar membrane (r_2879)
   1-phosphatidyl-1D-myo-inositol 3-phosphate (1-18:1, 2-16:1) + ATP -> ADP + H+ + 1-phosphatidyl-1D-myo-inositol 3,5-bisphosphate (1-18:1, 2-16:1)  (vacuolar membrane)
   Genes: FAB1 [YFR019W]
   Evidence: PMID 22345606

1162. PI 3,5-P2 phosphatase (1-18:1, 2-16:1), vacuolar membrane (r_3219)
   1-phosphatidyl-1D-myo-inositol 3,5-bisphosphate (1-18:1, 2-16:1) + H2O -> 1-phosphatidyl-1D-myo-inositol 3-phosphate (1-18:1, 2-16:1) + phosphate  (vacuolar membrane)
   Genes: VAC14 [YLR386W] and FIG4 [YNL325C]
   Evidence: PMID 22345606

1163. phosphatidylinositol 3-kinase (1-16:0, 2-18:1), vacuolar membrane (r_2856)
   1-phosphatidyl-1D-myo-inositol (1-16:0, 2-18:1) + ATP -> ADP + H+ + 1-phosphatidyl-1D-myo-inositol 3-phosphate (1-16:0, 2-18:1)  (vacuolar membrane)
   Genes: VPS15 [YBR097W] and VPS34 [YLR240W]
   Evidence: PMID 22345606

1164. PI 3-P 5-kinase (1-16:0, 2-18:1), vacuolar membrane (r_2880)
   1-phosphatidyl-1D-myo-inositol 3-phosphate (1-16:0, 2-18:1) + ATP -> ADP + H+ + 1-phosphatidyl-1D-myo-inositol 3,5-bisphosphate (1-16:0, 2-18:1)  (vacuolar membrane)
   Genes: FAB1 [YFR019W]
   Evidence: PMID 22345606

1165. PI 3,5-P2 phosphatase (1-16:0, 2-18:1), vacuolar membrane (r_3220)
   1-phosphatidyl-1D-myo-inositol 3,5-bisphosphate (1-16:0, 2-18:1) + H2O -> 1-phosphatidyl-1D-myo-inositol 3-phosphate (1-16:0, 2-18:1) + phosphate  (vacuolar membrane)
   Genes: VAC14 [YLR386W] and FIG4 [YNL325C]
   Evidence: PMID 22345606

1166. phosphatidylinositol 3-kinase (1-16:1, 2-18:1), vacuolar membrane (r_2857)
   1-phosphatidyl-1D-myo-inositol (1-16:1, 2-18:1) + ATP -> ADP + H+ + 1-phosphatidyl-1D-myo-inositol 3-phosphate (1-16:1, 2-18:1)  (vacuolar membrane)
   Genes: VPS15 [YBR097W] and VPS34 [YLR240W]
   Evidence: PMID 22345606

1167. PI 3-P 5-kinase (1-16:1, 2-18:1), vacuolar membrane (r_2881)
   1-phosphatidyl-1D-myo-inositol 3-phosphate (1-16:1, 2-18:1) + ATP -> ADP + H+ + 1-phosphatidyl-1D-myo-inositol 3,5-bisphosphate (1-16:1, 2-18:1)  (vacuolar membrane)
   Genes: FAB1 [YFR019W]
   Evidence: PMID 22345606

1168. PI 3,5-P2 phosphatase (1-16:1, 2-18:1), vacuolar membrane (r_3221)
   1-phosphatidyl-1D-myo-inositol 3,5-bisphosphate (1-16:1, 2-18:1) + H2O -> 1-phosphatidyl-1D-myo-inositol 3-phosphate (1-16:1, 2-18:1) + phosphate  (vacuolar membrane)
   Genes: VAC14 [YLR386W] and FIG4 [YNL325C]
   Evidence: PMID 22345606

1169. phosphatidylinositol 3-kinase (1-18:0, 2-18:1), vacuolar membrane (r_2858)
   1-phosphatidyl-1D-myo-inositol (1-18:0, 2-18:1) + ATP -> ADP + H+ + 1-phosphatidyl-1D-myo-inositol 3-phosphate (1-18:0, 2-18:1)  (vacuolar membrane)
   Genes: VPS15 [YBR097W] and VPS34 [YLR240W]
   Evidence: PMID 22345606

1170. PI 3-P 5-kinase (1-18:0, 2-18:1), vacuolar membrane (r_2882)
   1-phosphatidyl-1D-myo-inositol 3-phosphate (1-18:0, 2-18:1) + ATP -> ADP + H+ + 1-phosphatidyl-1D-myo-inositol 3,5-bisphosphate (1-18:0, 2-18:1)  (vacuolar membrane)
   Genes: FAB1 [YFR019W]
   Evidence: PMID 22345606

1171. PI 3,5-P2 phosphatase (1-18:0, 2-18:1), vacuolar membrane (r_3222)
   1-phosphatidyl-1D-myo-inositol 3,5-bisphosphate (1-18:0, 2-18:1) + H2O -> 1-phosphatidyl-1D-myo-inositol 3-phosphate (1-18:0, 2-18:1) + phosphate  (vacuolar membrane)
   Genes: VAC14 [YLR386W] and FIG4 [YNL325C]
   Evidence: PMID 22345606

1172. phosphatidylinositol 3-kinase (1-18:1, 2-18:1), vacuolar membrane (r_2859)
   1-phosphatidyl-1D-myo-inositol (1-18:1, 2-18:1) + ATP -> ADP + H+ + 1-phosphatidyl-1D-myo-inositol 3-phosphate (1-18:1, 2-18:1)  (vacuolar membrane)
   Genes: VPS15 [YBR097W] and VPS34 [YLR240W]
   Evidence: PMID 22345606

1173. PI 3-P 5-kinase (1-18:1, 2-18:1), vacuolar membrane (r_2883)
   1-phosphatidyl-1D-myo-inositol 3-phosphate (1-18:1, 2-18:1) + ATP -> ADP + H+ + 1-phosphatidyl-1D-myo-inositol 3,5-bisphosphate (1-18:1, 2-18:1)  (vacuolar membrane)
   Genes: FAB1 [YFR019W]
   Evidence: PMID 22345606

1174. PI 3,5-P2 phosphatase (1-18:1, 2-18:1), vacuolar membrane (r_3223)
   1-phosphatidyl-1D-myo-inositol 3,5-bisphosphate (1-18:1, 2-18:1) + H2O -> 1-phosphatidyl-1D-myo-inositol 3-phosphate (1-18:1, 2-18:1) + phosphate  (vacuolar membrane)
   Genes: VAC14 [YLR386W] and FIG4 [YNL325C]
   Evidence: PMID 22345606

1175. PC phospholipase B (1-16:0, 2-16:1), cell envelope (r_3034)
   phosphatidylcholine (1-16:0, 2-16:1) + H2O -> 1-acylglycerophosphocholine (16:0) + palmitoleate + H+  (cell envelope)
   Genes: PLB1 [YMR008C]
   Evidence: PMID 22345606

1176. LPC phospholipase B (16:0), cell envelope (r_3042)
   1-acylglycerophosphocholine (16:0) + H2O -> sn-glycero-3-phosphocholine + palmitate + H+  (cell envelope)
   Genes: PLB1 [YMR008C]
   Evidence: PMID 22345606

1177. PC phospholipase B (1-16:1, 2-16:1), cell envelope (r_3035)
   phosphatidylcholine (1-16:1, 2-16:1) + H2O -> 1-acylglycerophosphocholine (16:1) + palmitoleate + H+  (cell envelope)
   Genes: PLB1 [YMR008C]
   Evidence: PMID 22345606

1178. LPC phospholipase B (16:1), cell envelope (r_3043)
   1-acylglycerophosphocholine (16:1) + H2O -> sn-glycero-3-phosphocholine + palmitoleate + H+  (cell envelope)
   Genes: PLB1 [YMR008C]
   Evidence: PMID 22345606

1179. PC phospholipase B (1-18:0, 2-16:1), cell envelope (r_3036)
   phosphatidylcholine (1-18:0, 2-16:1) + H2O -> 1-acylglycerophosphocholine (18:0) + palmitoleate + H+  (cell envelope)
   Genes: PLB1 [YMR008C]
   Evidence: PMID 22345606

1180. LPC phospholipase B (18:0), cell envelope (r_3044)
   1-acylglycerophosphocholine (18:0) + H2O -> sn-glycero-3-phosphocholine + stearate + H+  (cell envelope)
   Genes: PLB1 [YMR008C]
   Evidence: PMID 22345606

1181. PC phospholipase B (1-18:1, 2-16:1), cell envelope (r_3037)
   phosphatidylcholine (1-18:1, 2-16:1) + H2O -> 1-acylglycerophosphocholine (18:1) + palmitoleate + H+  (cell envelope)
   Genes: PLB1 [YMR008C]
   Evidence: PMID 22345606

1182. LPC phospholipase B (18:1), cell envelope (r_3045)
   1-acylglycerophosphocholine (18:1) + H2O -> sn-glycero-3-phosphocholine + oleate + H+  (cell envelope)
   Genes: PLB1 [YMR008C]
   Evidence: PMID 22345606

1183. PC phospholipase B (1-16:0, 2-18:1), cell envelope (r_3038)
   phosphatidylcholine (1-16:0, 2-18:1) + H2O -> 1-acylglycerophosphocholine (16:0) + oleate + H+  (cell envelope)
   Genes: PLB1 [YMR008C]
   Evidence: PMID 22345606

1184. PC phospholipase B (1-16:1, 2-18:1), cell envelope (r_3039)
   phosphatidylcholine (1-16:1, 2-18:1) + H2O -> 1-acylglycerophosphocholine (16:1) + oleate + H+  (cell envelope)
   Genes: PLB1 [YMR008C]
   Evidence: PMID 22345606

1185. PC phospholipase B (1-18:0, 2-18:1), cell envelope (r_3040)
   phosphatidylcholine (1-18:0, 2-18:1) + H2O -> 1-acylglycerophosphocholine (18:0) + oleate + H+  (cell envelope)
   Genes: PLB1 [YMR008C]
   Evidence: PMID 22345606

1186. PC phospholipase B (1-18:1, 2-18:1), cell envelope (r_3041)
   phosphatidylcholine (1-18:1, 2-18:1) + H2O -> 1-acylglycerophosphocholine (18:1) + oleate + H+  (cell envelope)
   Genes: PLB1 [YMR008C]
   Evidence: PMID 22345606

1187. PE phospholipase B (1-16:0, 2-16:1), cell envelope (r_3046)
   phosphatidylethanolamine (1-16:0, 2-16:1) + H2O -> 1-acylglycerophosphoethanolamine (16:0) + palmitoleate + H+  (cell envelope)
   Genes: PLB2 [YMR006C] or PLB1 [YMR008C]
   Evidence: PMID 22345606

1188. LPE phospholipase B (16:0), cell envelope (r_3054)
   1-acylglycerophosphoethanolamine (16:0) + H2O -> sn-glycero-3-phosphoethanolamine + palmitate + H+  (cell envelope)
   Genes: PLB2 [YMR006C] or PLB1 [YMR008C]
   Evidence: PMID 22345606

1189. PE phospholipase B (1-16:1, 2-16:1), cell envelope (r_3047)
   phosphatidylethanolamine (1-16:1, 2-16:1) + H2O -> 1-acylglycerophosphoethanolamine (16:1) + palmitoleate + H+  (cell envelope)
   Genes: PLB2 [YMR006C] or PLB1 [YMR008C]
   Evidence: PMID 22345606

1190. LPE phospholipase B (16:1), cell envelope (r_3055)
   1-acylglycerophosphoethanolamine (16:1) + H2O -> sn-glycero-3-phosphoethanolamine + palmitoleate + H+  (cell envelope)
   Genes: PLB2 [YMR006C] or PLB1 [YMR008C]
   Evidence: PMID 22345606

1191. PE phospholipase B (1-18:0, 2-16:1), cell envelope (r_3048)
   phosphatidylethanolamine (1-18:0, 2-16:1) + H2O -> 1-acylglycerophosphoethanolamine (18:0) + palmitoleate + H+  (cell envelope)
   Genes: PLB2 [YMR006C] or PLB1 [YMR008C]
   Evidence: PMID 22345606

1192. LPE phospholipase B (18:0), cell envelope (r_3056)
   1-acylglycerophosphoethanolamine (18:0) + H2O -> sn-glycero-3-phosphoethanolamine + stearate + H+  (cell envelope)
   Genes: PLB2 [YMR006C] or PLB1 [YMR008C]
   Evidence: PMID 22345606

1193. PE phospholipase B (1-18:1, 2-16:1), cell envelope (r_3049)
   phosphatidylethanolamine (1-18:1, 2-16:1) + H2O -> 1-acylglycerophosphoethanolamine (18:1) + palmitoleate + H+  (cell envelope)
   Genes: PLB2 [YMR006C] or PLB1 [YMR008C]
   Evidence: PMID 22345606

1194. LPE phospholipase B (18:1), cell envelope (r_3057)
   1-acylglycerophosphoethanolamine (18:1) + H2O -> sn-glycero-3-phosphoethanolamine + oleate + H+  (cell envelope)
   Genes: PLB2 [YMR006C] or PLB1 [YMR008C]
   Evidence: PMID 22345606

1195. PE phospholipase B (1-16:0, 2-18:1), cell envelope (r_3050)
   phosphatidylethanolamine (1-16:0, 2-18:1) + H2O -> 1-acylglycerophosphoethanolamine (16:0) + oleate + H+  (cell envelope)
   Genes: PLB2 [YMR006C] or PLB1 [YMR008C]
   Evidence: PMID 22345606

1196. PE phospholipase B (1-16:1, 2-18:1), cell envelope (r_3051)
   phosphatidylethanolamine (1-16:1, 2-18:1) + H2O -> 1-acylglycerophosphoethanolamine (16:1) + oleate + H+  (cell envelope)
   Genes: PLB2 [YMR006C] or PLB1 [YMR008C]
   Evidence: PMID 22345606

1197. PE phospholipase B (1-18:0, 2-18:1), cell envelope (r_3052)
   phosphatidylethanolamine (1-18:0, 2-18:1) + H2O -> 1-acylglycerophosphoethanolamine (18:0) + oleate + H+  (cell envelope)
   Genes: PLB2 [YMR006C] or PLB1 [YMR008C]
   Evidence: PMID 22345606

1198. PE phospholipase B (1-18:1, 2-18:1), cell envelope (r_3053)
   phosphatidylethanolamine (1-18:1, 2-18:1) + H2O -> 1-acylglycerophosphoethanolamine (18:1) + oleate + H+  (cell envelope)
   Genes: PLB2 [YMR006C] or PLB1 [YMR008C]
   Evidence: PMID 22345606

1199. PS phospholipase B (1-16:0, 2-16:1), cell envelope (r_3058)
   phosphatidyl-L-serine (1-16:0, 2-16:1) + H2O -> 1-acylglycerophosphoserine (16:0) + palmitoleate + H+  (cell envelope)
   Genes: PLB2 [YMR006C] or PLB3 [YOL011W]
   Evidence: PMID 22345606

1200. LPS phospholipase B (16:0), cell envelope (r_3066)
   1-acylglycerophosphoserine (16:0) + H2O -> sn-glycero-3-phosphoserine + palmitate + H+  (cell envelope)
   Genes: PLB2 [YMR006C] or PLB3 [YOL011W]
   Evidence: PMID 22345606

1201. PS phospholipase B (1-16:1, 2-16:1), cell envelope (r_3059)
   phosphatidyl-L-serine (1-16:1, 2-16:1) + H2O -> 1-acylglycerophosphoserine (16:1) + palmitoleate + H+  (cell envelope)
   Genes: PLB2 [YMR006C] or PLB3 [YOL011W]
   Evidence: PMID 22345606

1202. LPS phospholipase B (16:1), cell envelope (r_3067)
   1-acylglycerophosphoserine (16:1) + H2O -> sn-glycero-3-phosphoserine + palmitoleate + H+  (cell envelope)
   Genes: PLB2 [YMR006C] or PLB3 [YOL011W]
   Evidence: PMID 22345606

1203. PS phospholipase B (1-18:0, 2-16:1), cell envelope (r_3060)
   phosphatidyl-L-serine (1-18:0, 2-16:1) + H2O -> 1-acylglycerophosphoserine (18:0) + palmitoleate + H+  (cell envelope)
   Genes: PLB2 [YMR006C] or PLB3 [YOL011W]
   Evidence: PMID 22345606

1204. LPS phospholipase B (18:0), cell envelope (r_3068)
   1-acylglycerophosphoserine (18:0) + H2O -> sn-glycero-3-phosphoserine + stearate + H+  (cell envelope)
   Genes: PLB2 [YMR006C] or PLB3 [YOL011W]
   Evidence: PMID 22345606

1205. PS phospholipase B (1-18:1, 2-16:1), cell envelope (r_3061)
   phosphatidyl-L-serine (1-18:1, 2-16:1) + H2O -> 1-acylglycerophosphoserine (18:1) + palmitoleate + H+  (cell envelope)
   Genes: PLB2 [YMR006C] or PLB3 [YOL011W]
   Evidence: PMID 22345606

1206. LPS phospholipase B (18:1), cell envelope (r_3069)
   1-acylglycerophosphoserine (18:1) + H2O -> sn-glycero-3-phosphoserine + oleate + H+  (cell envelope)
   Genes: PLB2 [YMR006C] or PLB3 [YOL011W]
   Evidence: PMID 22345606

1207. PS phospholipase B (1-16:0, 2-18:1), cell envelope (r_3062)
   phosphatidyl-L-serine (1-16:0, 2-18:1) + H2O -> 1-acylglycerophosphoserine (16:0) + oleate + H+  (cell envelope)
   Genes: PLB2 [YMR006C] or PLB3 [YOL011W]
   Evidence: PMID 22345606

1208. PS phospholipase B (1-16:1, 2-18:1), cell envelope (r_3063)
   phosphatidyl-L-serine (1-16:1, 2-18:1) + H2O -> 1-acylglycerophosphoserine (16:1) + oleate + H+  (cell envelope)
   Genes: PLB2 [YMR006C] or PLB3 [YOL011W]
   Evidence: PMID 22345606

1209. PS phospholipase B (1-18:0, 2-18:1), cell envelope (r_3064)
   phosphatidyl-L-serine (1-18:0, 2-18:1) + H2O -> 1-acylglycerophosphoserine (18:0) + oleate + H+  (cell envelope)
   Genes: PLB2 [YMR006C] or PLB3 [YOL011W]
   Evidence: PMID 22345606

1210. PS phospholipase B (1-18:1, 2-18:1), cell envelope (r_3065)
   phosphatidyl-L-serine (1-18:1, 2-18:1) + H2O -> 1-acylglycerophosphoserine (18:1) + oleate + H+  (cell envelope)
   Genes: PLB2 [YMR006C] or PLB3 [YOL011W]
   Evidence: PMID 22345606

1211. PI 4,5-P2 phospholipase C (1-16:0, 2-16:1), cytoplasm (r_3082)
   1-phosphatidyl-1D-myo-inositol 4,5-bisphosphate (1-16:0, 2-16:1) + H2O -> diglyceride (1-16:0, 2-16:1) + 1D-myo-inositol 1,4,5-trisphosphate + H+  (cytoplasm)
   Genes: PLC1 [YPL268W]
   Evidence: PMID 17382260

1212. PI 4,5-P2 phospholipase C (1-16:1, 2-16:1), cytoplasm (r_3083)
   1-phosphatidyl-1D-myo-inositol 4,5-bisphosphate (1-16:1, 2-16:1) + H2O -> diglyceride (1-16:1, 2-16:1) + 1D-myo-inositol 1,4,5-trisphosphate + H+  (cytoplasm)
   Genes: PLC1 [YPL268W]
   Evidence: PMID 17382260

1213. PI 4,5-P2 phospholipase C (1-18:0, 2-16:1), cytoplasm (r_3084)
   1-phosphatidyl-1D-myo-inositol 4,5-bisphosphate (1-18:0, 2-16:1) + H2O -> diglyceride (1-18:0, 2-16:1) + 1D-myo-inositol 1,4,5-trisphosphate + H+  (cytoplasm)
   Genes: PLC1 [YPL268W]
   Evidence: PMID 17382260

1214. PI 4,5-P2 phospholipase C (1-18:1, 2-16:1), cytoplasm (r_3085)
   1-phosphatidyl-1D-myo-inositol 4,5-bisphosphate (1-18:1, 2-16:1) + H2O -> diglyceride (1-18:1, 2-16:1) + 1D-myo-inositol 1,4,5-trisphosphate + H+  (cytoplasm)
   Genes: PLC1 [YPL268W]
   Evidence: PMID 17382260

1215. PI 4,5-P2 phospholipase C (1-16:0, 2-18:1), cytoplasm (r_3086)
   1-phosphatidyl-1D-myo-inositol 4,5-bisphosphate (1-16:0, 2-18:1) + H2O -> diglyceride (1-16:0, 2-18:1) + 1D-myo-inositol 1,4,5-trisphosphate + H+  (cytoplasm)
   Genes: PLC1 [YPL268W]
   Evidence: PMID 17382260

1216. PI 4,5-P2 phospholipase C (1-16:1, 2-18:1), cytoplasm (r_3087)
   1-phosphatidyl-1D-myo-inositol 4,5-bisphosphate (1-16:1, 2-18:1) + H2O -> diglyceride (1-16:1, 2-18:1) + 1D-myo-inositol 1,4,5-trisphosphate + H+  (cytoplasm)
   Genes: PLC1 [YPL268W]
   Evidence: PMID 17382260

1217. PI 4,5-P2 phospholipase C (1-18:0, 2-18:1), cytoplasm (r_3088)
   1-phosphatidyl-1D-myo-inositol 4,5-bisphosphate (1-18:0, 2-18:1) + H2O -> diglyceride (1-18:0, 2-18:1) + 1D-myo-inositol 1,4,5-trisphosphate + H+  (cytoplasm)
   Genes: PLC1 [YPL268W]
   Evidence: PMID 17382260

1218. PI 4,5-P2 phospholipase C (1-18:1, 2-18:1), cytoplasm (r_3089)
   1-phosphatidyl-1D-myo-inositol 4,5-bisphosphate (1-18:1, 2-18:1) + H2O -> diglyceride (1-18:1, 2-18:1) + 1D-myo-inositol 1,4,5-trisphosphate + H+  (cytoplasm)
   Genes: PLC1 [YPL268W]
   Evidence: PMID 17382260

1219. PC phospholipase D (1-16:0, 2-16:1), cell envelope (r_3104)
   phosphatidylcholine (1-16:0, 2-16:1) + H2O -> phosphatidate (1-16:0, 2-16:1) + choline + H+  (cell envelope)
   Genes: SPO14 [YKR031C]
   Evidence: PMID 22345606

1220. PC phospholipase D (1-16:1, 2-16:1), cell envelope (r_3105)
   phosphatidylcholine (1-16:1, 2-16:1) + H2O -> phosphatidate (1-16:1, 2-16:1) + choline + H+  (cell envelope)
   Genes: SPO14 [YKR031C]
   Evidence: PMID 22345606

1221. PC phospholipase D (1-18:0, 2-16:1), cell envelope (r_3106)
   phosphatidylcholine (1-18:0, 2-16:1) + H2O -> phosphatidate (1-18:0, 2-16:1) + choline + H+  (cell envelope)
   Genes: SPO14 [YKR031C]
   Evidence: PMID 22345606

1222. PC phospholipase D (1-18:1, 2-16:1), cell envelope (r_3107)
   phosphatidylcholine (1-18:1, 2-16:1) + H2O -> phosphatidate (1-18:1, 2-16:1) + choline + H+  (cell envelope)
   Genes: SPO14 [YKR031C]
   Evidence: PMID 22345606

1223. PC phospholipase D (1-16:0, 2-18:1), cell envelope (r_3108)
   phosphatidylcholine (1-16:0, 2-18:1) + H2O -> phosphatidate (1-16:0, 2-18:1) + choline + H+  (cell envelope)
   Genes: SPO14 [YKR031C]
   Evidence: PMID 22345606

1224. PC phospholipase D (1-16:1, 2-18:1), cell envelope (r_3109)
   phosphatidylcholine (1-16:1, 2-18:1) + H2O -> phosphatidate (1-16:1, 2-18:1) + choline + H+  (cell envelope)
   Genes: SPO14 [YKR031C]
   Evidence: PMID 22345606

1225. PC phospholipase D (1-18:0, 2-18:1), cell envelope (r_3110)
   phosphatidylcholine (1-18:0, 2-18:1) + H2O -> phosphatidate (1-18:0, 2-18:1) + choline + H+  (cell envelope)
   Genes: SPO14 [YKR031C]
   Evidence: PMID 22345606

1226. PC phospholipase D (1-18:1, 2-18:1), cell envelope (r_3111)
   phosphatidylcholine (1-18:1, 2-18:1) + H2O -> phosphatidate (1-18:1, 2-18:1) + choline + H+  (cell envelope)
   Genes: SPO14 [YKR031C]
   Evidence: PMID 22345606

1227. PI 3-P phosphatase (1-16:0, 2-16:1), ER membrane (r_3128)
   1-phosphatidyl-1D-myo-inositol 3-phosphate (1-16:0, 2-16:1) + H2O -> 1-phosphatidyl-1D-myo-inositol (1-16:0, 2-16:1) + phosphate  (endoplasmic reticulum membrane)
   Genes: SAC1 [YKL212W]
   Evidence: PMID 22345606

1228. PI 3-P phosphatase (1-16:1, 2-16:1), ER membrane (r_3129)
   1-phosphatidyl-1D-myo-inositol 3-phosphate (1-16:1, 2-16:1) + H2O -> 1-phosphatidyl-1D-myo-inositol (1-16:1, 2-16:1) + phosphate  (endoplasmic reticulum membrane)
   Genes: SAC1 [YKL212W]
   Evidence: PMID 22345606

1229. PI 3-P phosphatase (1-18:0, 2-16:1), ER membrane (r_3130)
   1-phosphatidyl-1D-myo-inositol 3-phosphate (1-18:0, 2-16:1) + H2O -> 1-phosphatidyl-1D-myo-inositol (1-18:0, 2-16:1) + phosphate  (endoplasmic reticulum membrane)
   Genes: SAC1 [YKL212W]
   Evidence: PMID 22345606

1230. PI 3-P phosphatase (1-18:1, 2-16:1), ER membrane (r_3131)
   1-phosphatidyl-1D-myo-inositol 3-phosphate (1-18:1, 2-16:1) + H2O -> 1-phosphatidyl-1D-myo-inositol (1-18:1, 2-16:1) + phosphate  (endoplasmic reticulum membrane)
   Genes: SAC1 [YKL212W]
   Evidence: PMID 22345606

1231. PI 3-P phosphatase (1-16:0, 2-18:1), ER membrane (r_3132)
   1-phosphatidyl-1D-myo-inositol 3-phosphate (1-16:0, 2-18:1) + H2O -> 1-phosphatidyl-1D-myo-inositol (1-16:0, 2-18:1) + phosphate  (endoplasmic reticulum membrane)
   Genes: SAC1 [YKL212W]
   Evidence: PMID 22345606

1232. PI 3-P phosphatase (1-16:1, 2-18:1), ER membrane (r_3133)
   1-phosphatidyl-1D-myo-inositol 3-phosphate (1-16:1, 2-18:1) + H2O -> 1-phosphatidyl-1D-myo-inositol (1-16:1, 2-18:1) + phosphate  (endoplasmic reticulum membrane)
   Genes: SAC1 [YKL212W]
   Evidence: PMID 22345606

1233. PI 3-P phosphatase (1-18:0, 2-18:1), ER membrane (r_3134)
   1-phosphatidyl-1D-myo-inositol 3-phosphate (1-18:0, 2-18:1) + H2O -> 1-phosphatidyl-1D-myo-inositol (1-18:0, 2-18:1) + phosphate  (endoplasmic reticulum membrane)
   Genes: SAC1 [YKL212W]
   Evidence: PMID 22345606

1234. PI 3-P phosphatase (1-18:1, 2-18:1), ER membrane (r_3135)
   1-phosphatidyl-1D-myo-inositol 3-phosphate (1-18:1, 2-18:1) + H2O -> 1-phosphatidyl-1D-myo-inositol (1-18:1, 2-18:1) + phosphate  (endoplasmic reticulum membrane)
   Genes: SAC1 [YKL212W]
   Evidence: PMID 22345606

1235. PI 3-P phosphatase (1-16:0, 2-16:1), Golgi membrane (r_3136)
   1-phosphatidyl-1D-myo-inositol 3-phosphate (1-16:0, 2-16:1) + H2O -> 1-phosphatidyl-1D-myo-inositol (1-16:0, 2-16:1) + phosphate  (Golgi membrane)
   Genes: SAC1 [YKL212W]
   Evidence: PMID 22345606

1236. phosphatidylinositol 4-kinase (1-16:0, 2-16:1), Golgi membrane (r_2836)
   1-phosphatidyl-1D-myo-inositol (1-16:0, 2-16:1) + ATP -> ADP + H+ + 1-phosphatidyl-1D-myo-inositol 4-phosphate (1-16:0, 2-16:1)  (Golgi membrane)
   Genes: FRQ1 [YDR373W] and PIK1 [YNL267W]
   Evidence: PMID 22345606

1237. PI 4-P phosphatase (1-16:0, 2-16:1), Golgi membrane (r_3168)
   1-phosphatidyl-1D-myo-inositol 4-phosphate (1-16:0, 2-16:1) + H2O -> 1-phosphatidyl-1D-myo-inositol (1-16:0, 2-16:1) + phosphate  (Golgi membrane)
   Genes: SAC1 [YKL212W]
   Evidence: PMID 22345606

1238. PI 3-P phosphatase (1-16:1, 2-16:1), Golgi membrane (r_3137)
   1-phosphatidyl-1D-myo-inositol 3-phosphate (1-16:1, 2-16:1) + H2O -> 1-phosphatidyl-1D-myo-inositol (1-16:1, 2-16:1) + phosphate  (Golgi membrane)
   Genes: SAC1 [YKL212W]
   Evidence: PMID 22345606

1239. phosphatidylinositol 4-kinase (1-16:1, 2-16:1), Golgi membrane (r_2837)
   1-phosphatidyl-1D-myo-inositol (1-16:1, 2-16:1) + ATP -> ADP + H+ + 1-phosphatidyl-1D-myo-inositol 4-phosphate (1-16:1, 2-16:1)  (Golgi membrane)
   Genes: FRQ1 [YDR373W] and PIK1 [YNL267W]
   Evidence: PMID 22345606

1240. PI 4-P phosphatase (1-16:1, 2-16:1), Golgi membrane (r_3169)
   1-phosphatidyl-1D-myo-inositol 4-phosphate (1-16:1, 2-16:1) + H2O -> 1-phosphatidyl-1D-myo-inositol (1-16:1, 2-16:1) + phosphate  (Golgi membrane)
   Genes: SAC1 [YKL212W]
   Evidence: PMID 22345606

1241. PI 3-P phosphatase (1-18:0, 2-16:1), Golgi membrane (r_3138)
   1-phosphatidyl-1D-myo-inositol 3-phosphate (1-18:0, 2-16:1) + H2O -> 1-phosphatidyl-1D-myo-inositol (1-18:0, 2-16:1) + phosphate  (Golgi membrane)
   Genes: SAC1 [YKL212W]
   Evidence: PMID 22345606

1242. phosphatidylinositol 4-kinase (1-18:0, 2-16:1), Golgi membrane (r_2838)
   1-phosphatidyl-1D-myo-inositol (1-18:0, 2-16:1) + ATP -> ADP + H+ + 1-phosphatidyl-1D-myo-inositol 4-phosphate (1-18:0, 2-16:1)  (Golgi membrane)
   Genes: FRQ1 [YDR373W] and PIK1 [YNL267W]
   Evidence: PMID 22345606

1243. PI 4-P phosphatase (1-18:0, 2-16:1), Golgi membrane (r_3170)
   1-phosphatidyl-1D-myo-inositol 4-phosphate (1-18:0, 2-16:1) + H2O -> 1-phosphatidyl-1D-myo-inositol (1-18:0, 2-16:1) + phosphate  (Golgi membrane)
   Genes: SAC1 [YKL212W]
   Evidence: PMID 22345606

1244. PI 3-P phosphatase (1-18:1, 2-16:1), Golgi membrane (r_3139)
   1-phosphatidyl-1D-myo-inositol 3-phosphate (1-18:1, 2-16:1) + H2O -> 1-phosphatidyl-1D-myo-inositol (1-18:1, 2-16:1) + phosphate  (Golgi membrane)
   Genes: SAC1 [YKL212W]
   Evidence: PMID 22345606

1245. phosphatidylinositol 4-kinase (1-18:1, 2-16:1), Golgi membrane (r_2839)
   1-phosphatidyl-1D-myo-inositol (1-18:1, 2-16:1) + ATP -> ADP + H+ + 1-phosphatidyl-1D-myo-inositol 4-phosphate (1-18:1, 2-16:1)  (Golgi membrane)
   Genes: FRQ1 [YDR373W] and PIK1 [YNL267W]
   Evidence: PMID 22345606

1246. PI 4-P phosphatase (1-18:1, 2-16:1), Golgi membrane (r_3171)
   1-phosphatidyl-1D-myo-inositol 4-phosphate (1-18:1, 2-16:1) + H2O -> 1-phosphatidyl-1D-myo-inositol (1-18:1, 2-16:1) + phosphate  (Golgi membrane)
   Genes: SAC1 [YKL212W]
   Evidence: PMID 22345606

1247. PI 3-P phosphatase (1-16:0, 2-18:1), Golgi membrane (r_3140)
   1-phosphatidyl-1D-myo-inositol 3-phosphate (1-16:0, 2-18:1) + H2O -> 1-phosphatidyl-1D-myo-inositol (1-16:0, 2-18:1) + phosphate  (Golgi membrane)
   Genes: SAC1 [YKL212W]
   Evidence: PMID 22345606

1248. phosphatidylinositol 4-kinase (1-16:0, 2-18:1), Golgi membrane (r_2840)
   1-phosphatidyl-1D-myo-inositol (1-16:0, 2-18:1) + ATP -> ADP + H+ + 1-phosphatidyl-1D-myo-inositol 4-phosphate (1-16:0, 2-18:1)  (Golgi membrane)
   Genes: FRQ1 [YDR373W] and PIK1 [YNL267W]
   Evidence: PMID 22345606